SynGO synapse annotation of Anp32e
Organism: Mus musculus
Type: Gene Ontology causal activity model
Rationale: Figure 8h: Electron microscopy of mouse cerebellum with DAB-labeling for ANP32E (aka. Cpd1) showed localization to presynaptic vesicle membranes, postsynaptic densities and vacuoles resembling postsynaptic endosomes.. Experimental description: M&M: "Electron microscopy Adult male mice were subjected to intracardiac perfusion with saline, followed by 4% paraformaldehyde in 0.1 m cacodylate. Adult male animals were anaesthetized. Brains were extracted, and 40-um-thick vibratome sections were obtained and stained for Anp32e/Cpd1, PP2A or control with a peroxidase-coupled secondary antibody, followed by a DAB-labelling reaction as indicated in the immunohistochemistry section." antibody: "Two polyclonal antibodies recognizing murine Anp32e/Cpd1, Cpd1a and Cpd1b were generated. Cpd1a was raised against a synthetic peptide including amino acids 87-101 (CPNLTYLNLSGNKIK) and Cpd1b recognizing amino acids 23-35 (VLDNCLCVNGEIE)." BLAST against mouse proteome confirmed that both peptides match gene ANP32E.
Gene products: Anp32e

Annotated activities:
1. activity of Anp32e [PMID 16420440]
   occurs in: postsynaptic density membrane (part of glutamatergic synapse (part of cerebellum)) [PMID 16420440]